PLB regulates cell cycle at G2/M checkpoint in SCC25 cells.Notes: SCC25 cells were treated with 5 μM PLB for 24 hours and the protein samples were subject to quantitative proteomic analysis
Plumbagin suppresses epithelial to mesenchymal transition and stemness via inhibiting Nrf2-mediated signaling pathway in human tongue squamous cell carcinoma cells. Shu-Ting Pan, et al. Drug Des Devel Ther. 2015;9:5511-5551. PMC4599573, F2

PLB regulates cell cycle at G2/M checkpoint in SCC25 cells.Notes: SCC25 cells were treated with 5 μM PLB for 24 hours and the protein samples were subject to quantitative proteomic analysis. Red indicates upregulation; green indicates a downregulation. The intensity of green and red molecule colors indicates the degree of down- or upregulation, respectively. Solid arrows indicate direct interaction.Abbreviations: PLB, plumbagin; UV, ultraviolet.

Possible Homo sapiens genes, matched automatically to the figure's text: ATM, MDM4, BRCA1, CDC26, AURKA, BORA, CND, CDK7, RPRM, CKS2
